Alprostadil alfadex (JP19)
KEGG drug D02705
Also called: Tandetron (TN); Caverject (TN)

## Properties
Formula: (C36H60O30)x. C20H34O5

## Efficacy
Anti-ulcerative (skin), Vasodilator, Prostaglandin E1 receptor agonist

## Targets
PTGER1

## Pathways of the targets
Calcium signaling pathway (hsa04020)
Neuroactive ligand-receptor interaction (hsa04080)

## Class
Hormonal agent
DG01961  Prostaglandin derivative
DG01611  Prostaglandin E1 derivative

## Classification
Anatomical Therapeutic Chemical (ATC) classification > C CARDIOVASCULAR SYSTEM > C01 CARDIAC THERAPY > C01E OTHER CARDIAC PREPARATIONS > C01EA Prostaglandins > C01EA01 Alprostadil
Anatomical Therapeutic Chemical (ATC) classification > G GENITO URINARY SYSTEM AND SEX HORMONES > G04 UROLOGICALS > G04B UROLOGICALS > G04BE Drugs used in erectile dysfunction > G04BE01 Alprostadil
USP drug classification > Hormonal Agents, Stimulant/Replacement/Modifying (Prostaglandins) > Alprostadil
USP drug classification > Sexual Disorder Agents > Sexual Disorder Agents (Male) > Alprostadil
Therapeutic category of drugs in Japan > 2  Agents affecting individual organs > 21  Cardiovascular agents > 219  Miscellaneous > 2190  Miscellaneous
Therapeutic category of drugs in Japan > 2  Agents affecting individual organs > 26  Epidermides > 269  Miscellaneous > 2699  Others
Drug groups > Hormonal agent > DG01961  Prostaglandin derivative > DG01611  Prostaglandin E1 derivative > DG00239  Alprostadil
Target-based classification of drugs > G Protein-coupled receptors > Rhodopsin family > Prostaglandin > PTGER1
Drugs listed in the Japanese Pharmacopoeia > Chemicals

## Comment
Prostaglandin derivative
alpha-Cyclodextrin inclusion agent
Therapeutic category: 2190 2699
ATC code: C01EA01 G04BE01
Chemical structure group: DG00239
Product (DG00239): D00180<JP/US> D02705<JP>

## Cross-references
PubChem: 17396872
LigandBox: D02705
